Type: protein
Organism: Homo sapiens

Targets:
- [this protein] up-regulates TNFRSF13B by binding. PMID 10956646
- [this protein] up-regulates TNFRSF17 by binding. PMID 10973284

Regulator: TNFSF13
Identifier: O75888
Protein name: Tumor necrosis factor ligand superfamily member 13